Screening the active compounds of Phellodendri Amurensis cortex for treating prostate cancer by high-throughput chinmedomics
Screening the active compounds of Phellodendri Amurensis cortex for treating prostate cancer by high-throughput chinmedomics. Xian-Na Li, et al. Sci Rep. 2017;7:46234. PMC5382783, F5

. Construction of the altered metabolic network associated prostate cancer model based on KEGG pathway database.

Automatic matches of the figure's words to Homo sapiens gene names (unchecked): CS, LOX, PTGES, CYP2A6
Automatic matches of the figure's words to Mus musculus gene names (unchecked): Cs, Lox, Ptges
